Regulon: lrhA regulon
Species: Escherichia coli K-12 MG1655
Database: CoryneRegNet 7
Regulator gene: b2289, DNA-binding transcriptional dual regulator LrhA

Activated targets (3):
- leuO (b0076), DNA-binding transcriptional dual regulator LeuO: site TTGCGATTTTTTTTGATATTGATTTGGTGAATATTATTGATCAATTAATGTTAAGAATTAATGCATTAAATATATAAATTAATTATTAAAT, experimental (RegulonDB)
- lrhA (b2289), DNA-binding transcriptional dual regulator LrhA: experimental (RegulonDB)
- fimE (b4313), regulator for fimA: experimental (RegulonDB)

Repressed targets (2):
Operon starting at b1892
  - flhC (b1891), DNA-binding transcriptional dual regulator FlhC: experimental (RegulonDB)
  - flhD (b1892), DNA-binding transcriptional dual regulator FlhD: site ATGGGTAATGACTCC, experimental (RegulonDB)
